POLR3D: pathway-derived functional interactions
Reactome functional interaction network. Organism: Homo sapiens.

POLR3D is acted on by [activation] NFIA, NFIB, NFIC, NFIX, SSB.
POLR3D is functionally linked, without direction, to [same complex, shared input] BDP1, BRF1, BRF2, GTF3A, GTF3C1, GTF3C2, GTF3C3, GTF3C4, GTF3C5, GTF3C6, POU2F1, SNAPC1, SNAPC2, SNAPC3, SNAPC4, SNAPC5, TBP, ZNF143.
POLR3D is functionally linked, without direction, to [same complex] CRCP, POLR1C, POLR1D, POLR2E, POLR2F, POLR2H, POLR2K, POLR2L, POLR3A, POLR3B, POLR3C, POLR3E, POLR3F, POLR3G, POLR3GL, POLR3H, POLR3K.